dopamine/ecdysteroid receptor
KEGG ortholog K22919
Symbol: DopEcR

Genes in model organisms:
* Drosophila melanogaster (fruit fly): DopEcR
* Caenorhabditis elegans (nematode): pcdr-1
